Oxazepam
KEGG compound C07359

## Properties
* Formula: C15H11ClN2O2
* Exact mass: 286.0509
* Mol weight: 286.71

## Comment
* Same as: D00464

## Cross-references
* CAS: 604-75-1
* PubChem: 9563
* ChEBI: 7823
* NIKKAJI: J3.308A
